Mip (MGI:MGI:96990)
Organism: Mus musculus
Type: Gene Ontology causal activity model

Annotated activities:
- Mip acts causally upstream of or within visual perception [mutant phenotype: PMID 11773604]
- Mip acts causally upstream of or within water transport [mutant phenotype: PMID 11773604]
- Mip acts causally upstream of or within lens development in camera-type eye (results in development of lens) [mutant phenotype: PMID 7333462]
- Mip has protein binding; input Cryab [physical interaction: PMID 18056999]
- Mip has structural constituent of eye lens [direct assay: PMID 11773604]
- Mip has water channel activity [mutant phenotype: PMID 11773604]
Other statements:
- Mip (located in membrane (part of lens fiber)) [direct assay: PMID 17377981]
- Mip (located in plasma membrane (part of primary lens fiber)) [direct assay: PMID 9620080]
- Mip (located in plasma membrane) [direct assay: PMID 18056999]